Type: protein
Organism: Homo sapiens

Curated causal relations that act on it:
- CX3CL1 (Fractalkine) up-regulates [this protein] by binding.
  Evidence (PMID 11432858; Homo sapiens): Fractalkine/cx3cl1 is a membrane-tethered chemokine that functions as a chemoattractant and adhesion protein by interacting with the receptor [this protein].

Regulated entity: CX3CR1
Identifier: P49238
Protein name: CX3C chemokine receptor 1